Organism: Homo sapiens
Source: miRTarBase
Content: experimentally tested microRNA to target interactions; genes are those of the organism named

Weak evidence from HITS-CLIP, PMID 19536157 (3):
- NUDT18 (nudix hydrolase 18)
- EBF4 (EBF transcription factor 4)
- RD3 (RD3 regulator of GUCY2D)

Weak evidence from HITS-CLIP, PMID 22927820 (1):
ZNF716

Weak evidence from HITS-CLIP, PMID 23313552 (25):
ATP1B3 CAPZA1 CCDC80 CCNB1 CHTOP EIF2S3 FOLR1 GNG4 GOLGA5 GSTCD KRT80 MIDN MPL MPLKIP MYLK3 NIF3L1 PLCXD1 PRSS22 PSD4 PTK6 SLC27A1 SNRPD1 ZNF117 ZNF749 ZNF850

Weak evidence from HITS-CLIP, PMID 23706177 (25):
- B4GALT7 (beta-1,4-galactosyltransferase 7)
- CIITA (class II major histocompatibility complex transactivator)
- COX18 (cytochrome c oxidase assembly factor COX18)
- DMAC2L (distal membrane arm assembly component 2 like)
- F2RL2 (coagulation factor II thrombin receptor like 2)
- HRH4 (histamine receptor H4)
- IBA57 (iron-sulfur cluster assembly factor IBA57)
- KAT7 (lysine acetyltransferase 7)
- KATNAL1 (katanin catalytic subunit A1 like 1)
- MCUR1 (mitochondrial calcium uniporter regulator 1)
- MRPS10 (mitochondrial ribosomal protein S10)
- NRXN3 (neurexin 3)
- PCCB (propionyl-CoA carboxylase subunit beta)
- PLAAT3 (phospholipase A and acyltransferase 3)
- PRICKLE1 (prickle planar cell polarity protein 1)
- PRORP (protein only RNase P catalytic subunit)
- SCAMP4 (secretory carrier membrane protein 4)
- SCN3B (sodium voltage-gated channel beta subunit 3)
- SCRG1 (stimulator of chondrogenesis 1)
- SMS (spermine synthase)
- TFCP2 (transcription factor CP2)
- THBS1 (thrombospondin 1)
- TRMT9B (tRNA methyltransferase 9B (putative))
- VHLL (VHL like)
- ZNF383 (zinc finger protein 383)

Weak evidence from HITS-CLIP, PMID 23824327 (17):
CENPN, SH3D19, ZC3HAV1L, ZNF579, PDE12, FOXK1, MICA, HINT1, ST8SIA3, DEFB118, SLC66A2, ZNF726, LRCH3, NEK4, CTBP2, SHOC2, TMEM59

Weak evidence from HITS-CLIP, PMID 24906430 (1):
- CARNS1 (carnosine synthase 1)

Weak evidence from HITS-CLIP, PMID 27418678 (3):
CASTOR2 CERS4 KLF7

Weak evidence from PAR-CLIP, PMID 20371350 (10):
SP1 RPL41 GPATCH8 MB21D2 ENTR1 PHGDH PARP2 LPCAT3 HNRNPA0 ZNF460

Weak evidence from PAR-CLIP, PMID 21572407 (7):
- ASPNAT (aspartate N-acetyltransferase)
- CNNM4 (cyclin and CBS domain divalent metal cation transport mediator 4)
- FMC1-LUC7L2 (FMC1-LUC7L2 readthrough)
- HMGA2 (high mobility group AT-hook 2)
- LUC7L2 (LUC7 like 2, pre-mRNA splicing factor)
- NUP155 (nucleoporin 155)
- ZNF490 (zinc finger protein 490)

Weak evidence from PAR-CLIP, PMID 22012620 (5):
GRAMD4, SLC43A2, SLC8A3, TMOD2, TRIM66

Weak evidence from PAR-CLIP, PMID 22100165 (3):
FMNL3, VNN3P, VPS50

Weak evidence from PAR-CLIP, PMID 22291592 (4):
SNX17, TBC1D19, TMEM151A, ZNF546

Weak evidence from PAR-CLIP, PMID 23446348 (9):
ASB6, BMP8A, CSDC2, EPS15L1, GID4, RAMAC, RTP4, SESN2, TMEM229B

Weak evidence from PAR-CLIP, PMID 23592263 (102):
- BCL2L1 (BCL2 like 1)
- DDX19A (DEAD-box helicase 19A)
- CDCP1 (CUB domain containing protein 1)
- ACTR1A (actin related protein 1A)
- PEDS1 (plasmanylethanolamine desaturase 1)
- BPTF (bromodomain PHD finger transcription factor)
- ARL5B (ARF like GTPase 5B)
- GBA2 (glucosylceramidase beta 2)
- LATS2 (large tumor suppressor kinase 2)
- NRAS (NRAS proto-oncogene, GTPase)
- HSPA6 (heat shock protein family A (Hsp70) member 6)
- GABRR2 (gamma-aminobutyric acid type A receptor subunit rho2)
- SACK1B (scaffolding CK1 anchoring protein B)
- ADISSP (adipose secreted signaling protein)
- STK17B (serine/threonine kinase 17b)
- ZNF101 (zinc finger protein 101)
- CRLF3 (cytokine receptor like factor 3)
- SLFN12L (schlafen family member 12 like)
- DDB1 (damage specific DNA binding protein 1)
- LYRM4 (LYR motif containing 4)
- MTHFD2 (methylenetetrahydrofolate dehydrogenase (NADP+ dependent) 2, methenyltetrahydrofolate cyclohydrolase)
- ITGB8 (integrin subunit beta 8)
- NEDD4L (NEDD4 like E3 ubiquitin protein ligase)
- CARD8 (caspase recruitment domain family member 8)
- CPA4 (carboxypeptidase A4)
- UGGT1 (UDP-glucose glycoprotein glucosyltransferase 1)
- CES3 (carboxylesterase 3)
- ZNRF3 (zinc and ring finger 3)
- CNN2 (calponin 2)
- ZNF573 (zinc finger protein 573)
- ZNF639 (zinc finger protein 639)
- PEDS1-UBE2V1 (PEDS1-UBE2V1 readthrough)
- MRPS14 (mitochondrial ribosomal protein S14)
- ZNF70 (zinc finger protein 70)
- PDP2 (pyruvate dehydrogenase phosphatase catalytic subunit 2)
- GEMIN6 (gem nuclear organelle associated protein 6)
- KPNA2 (karyopherin subunit alpha 2)
- GDE1 (glycerophosphodiester phosphodiesterase 1)
- ZNF398 (zinc finger protein 398)
- HMGA1 (high mobility group AT-hook 1)
- ACSBG1 (acyl-CoA synthetase bubblegum family member 1)
- SNAPIN (SNAP associated protein)
- GSR (glutathione-disulfide reductase)
- NARF (nuclear prelamin A recognition factor)
- TCOF1 (treacle ribosome biogenesis factor 1)
- PTPRF (protein tyrosine phosphatase receptor type F)
- TG (thyroglobulin)
- SRRD (SRR1 domain containing)
- TRIM72 (tripartite motif containing 72)
- GPRASP3 (G protein-coupled receptor associated sorting protein family member 3)
- TTC39B (tetratricopeptide repeat domain 39B)
- KCNH1 (potassium voltage-gated channel subfamily H member 1)
- YRDC (yrdC N6-threonylcarbamoyltransferase domain containing)
- LGSN (lengsin, lens protein with glutamine synthetase domain)
- XRCC3 (X-ray repair cross complementing 3)
- ZFAND4 (zinc finger AN1-type containing 4)
- TWIST1 (twist family bHLH transcription factor 1)
- EIF1AD (eukaryotic translation initiation factor 1A domain containing)
- HSP90AA1 (heat shock protein 90 alpha family class A member 1)
- CDK2 (cyclin dependent kinase 2)
- PIM3 (Pim-3 proto-oncogene, serine/threonine kinase)
- GUF1 (GTP binding elongation factor GUF1)
- TIFA (TRAF interacting protein with forkhead associated domain)
- NR6A1 (nuclear receptor subfamily 6 group A member 1)
- FKBP5 (FKBP prolyl isomerase 5)
- NT5DC3 (5'-nucleotidase domain containing 3)
- PFAS (phosphoribosylformylglycinamidine synthase)
- ZFX (zinc finger protein X-linked)
- UBE2V1 (ubiquitin conjugating enzyme E2 V1)
- DCPS (decapping enzyme, scavenger)
- NDRG3 (NDRG family member 3)
- APOL6 (apolipoprotein L6)
- MIGA2 (mitoguardin 2)
- M6PR (mannose-6-phosphate receptor, cation dependent)
- SPPL2A (signal peptide peptidase like 2A)
- DUSP19 (dual specificity phosphatase 19)
- TXNIP (thioredoxin interacting protein)
- ZC3H6 (zinc finger CCCH-type containing 6)
- SLC35F6 (solute carrier family 35 member F6)
- NOC2L (NOC2 like nucleolar associated transcriptional repressor)
- GNL3L (G protein nucleolar 3 like)
- COX10 (cytochrome c oxidase assembly factor heme A:farnesyltransferase COX10)
- AP1S3 (adaptor related protein complex 1 subunit sigma 3)
- ZNF473 (zinc finger protein 473)
- TPM3 (tropomyosin 3)
- FLCN (folliculin)
- FRMD8 (FERM domain containing 8)
- TIPIN (TIMELESS interacting protein)
- NME1-NME2 (NME1-NME2 readthrough)
- GRPEL2 (GrpE like 2, mitochondrial)
- RNF185 (ring finger protein 185)
- NME2 (NME/NM23 nucleoside diphosphate kinase 2)
- DAZAP2 (DAZ associated protein 2)
- PGAM5 (PGAM family member 5, mitochondrial serine/threonine protein phosphatase)
- TFDP2 (transcription factor Dp-2)
- WIZ (WIZ zinc finger)
- ZNF264 (zinc finger protein 264)
- HAVCR1 (hepatitis A virus cellular receptor 1)
- ATXN1L (ataxin 1 like)
- TRIB3 (tribbles pseudokinase 3)
- CDC5L (cell division cycle 5 like)
- BTD (biotinidase)

Weak evidence from PAR-CLIP, PMID 24398324 (2):
- ACER2 (alkaline ceramidase 2)
- CEP135 (centrosomal protein 135)

Weak evidence from PAR-CLIP, PMID 26701625 (70):
LUZP1, RAB43, AP3S2, COL1A1, SH3BGRL3, KIAA1143, DIRAS1, ZCCHC4, TTC9C, ATP6V0E1, MTMR3, DAB2IP, MYH9, DDR1, WDR5B, CD226, MAPKAPK5, C17orf75, ANKRD46, TUBB4A, ALG9, MYPN, CHST1, TRIM6, ZNF560,
HCAR1, LDHA, NANP, POM121, RFESD, GALNT10, TERF1, FAHD1, TSPAN31, GATM, ARPIN-AP3S2, EHD2, GCM1, EEIG1, ZYG11A, MMACHC, CDKN1A, ARPIN, MICB, CD3G, NIBAN2, NCLN, GAS6, GPRC5A, FBXW8,
TFAP4, NACC2, SPEM1, ZNF587, ISY1-RAB43, TYRO3, SLC5A5, GEN1, SNAPC3, PLEKHG5, BLTP2, PLEC, DDOST, ZBTB3, PCDHB16, SUPT7L, PELP1, SIAE, RHBDF2, ULK2

Weak evidence from PAR-CLIP, PMID 27292025 (94):
- ABCF1 (ATP binding cassette subfamily F member 1)
- ABCG8 (ATP binding cassette subfamily G member 8)
- AGAP9 (ArfGAP with GTPase domain, ankyrin repeat and PH domain 9)
- ANKMY1 (ankyrin repeat and MYND domain containing 1)
- ARL5A (ARF like GTPase 5A)
- ARPP19 (cAMP regulated phosphoprotein 19)
- ATF7IP (activating transcription factor 7 interacting protein)
- ATP5F1D (ATP synthase F1 subunit delta)
- ATP6V0A2 (ATPase H+ transporting V0 subunit a2)
- BKGD (beta-keto-L-gulonate decarboxylase)
- BNIP2 (BCL2 interacting protein 2)
- C1GALT1C1 (C1GALT1 specific chaperone 1)
- C6orf132 (chromosome 6 open reading frame 132)
- CAND1 (cullin associated and neddylation dissociated 1)
- CBFA2T2 (CBFA2/RUNX1 partner transcriptional co-repressor 2)
- CCPG1 (cell cycle progression 1)
- CHP1 (calcineurin like EF-hand protein 1)
- CPM (carboxypeptidase M)
- CRCP (CGRP receptor component)
- DDX19B (DEAD-box helicase 19B)
- DHODH (dihydroorotate dehydrogenase (quinone))
- DSN1 (DSN1 component of MIS12 kinetochore complex)
- EEF2K (eukaryotic elongation factor 2 kinase)
- FOSL2 (FOS like 2, AP-1 transcription factor subunit)
- FZD4 (frizzled class receptor 4)
- GGCX (gamma-glutamyl carboxylase)
- GNPTG (N-acetylglucosamine-1-phosphate transferase subunit gamma)
- GRIN2B (glutamate ionotropic receptor NMDA type subunit 2B)
- HAUS3 (HAUS augmin like complex subunit 3)
- HECW2 (HECT, C2 and WW domain containing E3 ubiquitin protein ligase 2)
- IER5 (immediate early response 5)
- IRGQ (immunity related GTPase Q)
- KIF3A (kinesin family member 3A)
- L2HGDH (L-2-hydroxyglutarate dehydrogenase)
- LIPH (lipase H)
- LPAR2 (lysophosphatidic acid receptor 2)
- MAGI3 (membrane associated guanylate kinase, WW and PDZ domain containing 3)
- MCM9 (minichromosome maintenance 9 homologous recombination repair factor)
- MED17 (mediator complex subunit 17)
- MPZL3 (myelin protein zero like 3)
- MRNIP (MRN complex interacting protein)
- MRRF (mitochondrial ribosome recycling factor)
- MSMO1 (methylsterol monooxygenase 1)
- MTPAP (mitochondrial poly(A) polymerase)
- MYO18A (myosin XVIIIA)
- MYOM2 (myomesin 2)
- NAA30 (N-alpha-acetyltransferase 30, NatC catalytic subunit)
- NCAPG2 (non-SMC condensin II complex subunit G2)
- NKAP (NFKB activating protein)
- NR2F6 (nuclear receptor subfamily 2 group F member 6)
- NUCB1 (nucleobindin 1)
- NUP205 (nucleoporin 205)
- OCIAD2 (OCIA domain containing 2)
- OR2A4 (olfactory receptor family 2 subfamily A member 4)
- PCNP (PEST proteolytic signal containing nuclear protein)
- PDK1 (pyruvate dehydrogenase kinase 1)
- POLR3K (RNA polymerase III subunit K)
- PPM1K (protein phosphatase, Mg2+/Mn2+ dependent 1K)
- PPP1R15A (protein phosphatase 1 regulatory subunit 15A)
- PTDSS2 (phosphatidylserine synthase 2)
- RAB5C (RAB5C, member RAS oncogene family)
- RAP2B (RAP2B, member of RAS oncogene family)
- RASA4 (RAS p21 protein activator 4)
- RESF1 (retroelement silencing factor 1)
- RGS9BP (regulator of G protein signaling 9 binding protein)
- RILPL1 (Rab interacting lysosomal protein like 1)
- RLIM (ring finger protein, LIM domain interacting)
- RNF11 (ring finger protein 11)
- RNF125 (ring finger protein 125)
- RPL18A (ribosomal protein L18a)
- RSBN1L (round spermatid basic protein 1 like)
- RTL8C (retrotransposon Gag like 8C)
- SFXN3 (sideroflexin 3)
- SHMT1 (serine hydroxymethyltransferase 1)
- SLC12A8 (solute carrier family 12 member 8)
- SLC27A4 (solute carrier family 27 member 4)
- SLC30A7 (solute carrier family 30 member 7)
- SNRNP35 (small nuclear ribonucleoprotein U11/U12 subunit 35)
- SRSF7 (serine and arginine rich splicing factor 7)
- SUSD1 (sushi domain containing 1)
- TMED4 (transmembrane p24 trafficking protein 4)
- TMEM216 (transmembrane protein 216)
- TMEM33 (transmembrane protein 33)
- TMPRSS12 (transmembrane serine protease 12)
- TRAF1 (TNF receptor associated factor 1)
- TRIM45 (tripartite motif containing 45)
- TRPM6 (transient receptor potential cation channel subfamily M member 6)
- TTC39C (tetratricopeptide repeat domain 39C)
- TXNDC15 (thioredoxin domain containing 15)
- VCAM1 (vascular cell adhesion molecule 1)
- WFDC8 (WAP four-disulfide core domain 8)
- WHAMM (WASP homolog associated with actin, golgi membranes and microtubules)
- XTBD1 (XRN2 binding domain containing 1)
- ZNF619 (zinc finger protein 619)

microRNA: hsa-miR-4257
